Pathway figure: Quercetin Inhibits Gastric Cancer Progression via FAM198B/MAPK Pathway Modulation
Paper: Quercetin Inhibits Gastric Cancer Progression via FAM198B/MAPK Pathway Modulation. Hongyang Deng, et al. Pharmgenomics Pers Med. 2025;18(NA). PMC12087595, F14
Text mining of the figure suggests these Homo sapiens genes: CRK, MAPK14, MAPK1, AIMP2, GRAP2, AHSA1, POLDIP2, MAPK11, MAPK12, MAPK13, GASK1B, MAPK3, ITK, SLC22A3

Caption: Quercetin inhibits GC cell proliferation, migration, invasion, and EMT by inhibiting the FAM198B/MAPK signaling pathway
